Outline of the targeted therapies, which are currently available or under development for the treatment of hepatocellular carcinoma, and the molecular targets on which they are believed to act upon
Hepatitis C virus-mediated angiogenesis: Molecular mechanisms and therapeutic strategies. Mohamed Hassan, et al. World J Gastroenterol. 2014 Nov 14;20(42):15467-15475. PMC4229513, F3

Outline of the targeted therapies, which are currently available or under development for the treatment of hepatocellular carcinoma, and the molecular targets on which they are believed to act upon. AKT: A protein kinase family of genes involved in regulation of cell survival, Bcl-2-associated agonist of cell death promoter (BAD), Bcl-2-associated death promoter; Disheveled (DSH) protein, downstream effector Disheveled; EGF: Epidermal growth factor; EGFR: EGF receptor; ERK: Extracellular signal-regulated kinase; Frizzled: A family of G-protein coupled receptor proteins that serve as receptors in the WNT/β-catenin signaling pathway; once activated: Frizzled leads to activation of Disheveled in the cytoplasm; GSK-3β: Glycogen synthase kinase 3β; HER2/neu: Human epidermal growth factor receptor 2, a cell membrane surface-bound receptor tyrosine kinase that is involved in the signal transduction pathways leading to cell growth and differentiation; MEK: Kinases that phosphorylate mitogen activated protein (MAP) kinase (MAPK); mTOR: Mammalian target of rapamycin; PDGFR: Platelet-derived growth factor receptor; PI3K: Phosphatidylinositol-3-kinase; PTEN: Phosphatase and tensin homolog, regulates cell-survival pathway; RAF: A MAP kinase kinase kinase (MAP3K) that functions in the MAPK/ERK signal transduction pathway; a serine/threonine-specific kinase; RAS: Prototypical member of the RAS superfamily of proteins; activation of RAS signaling causes cell growth, differentiation and survival; the dysregulation of RAS signaling can lead to oncogenesis and cancer.

Text mining of the figure suggests these Homo sapiens genes: EGFR, GSK3B, CTNNB1, BAD, MTOR
